Organism: Oceanobacter sp. RED65
Source: RegPrecise 3
Regulator type: Transcription factor
Regulation mode: repressor
Size: 3 genes in 1 operons
Method: comparative genomics reconstruction; positions are relative to the first gene's start codon

Regulated operons:
- nrdA-nrdB-yfaE. Sites: ACACTATATATGGGGT at -202 (score 5.2); ACCCATTATCTTGTGT at -170 (score 4.6). Genes: nrdA (RED65_10534): Ribonucleotide reductase of class Ia (aerobic), alpha subunit (EC 1.17.4.1); nrdB (RED65_10539): Ribonucleotide reductase of class Ia (aerobic), beta subunit (EC 1.17.4.1); yfaE (RED65_10544): Ferredoxin.

Regulon: NrdR regulon
Biological process: Deoxyribonucleotide biosynthesis
Effector: Deoxyribonucleotides
Regulator family: NrdR
Regulator locus tag: RED65_16086
Regulog: NrdR - Oceanospirillales/Alteromonadales
